Organism: Vibrio cholerae serotype O1 (strain ATCC 39315 / El Tor Inaba N16961)

Sub-pathway: ppGpp from GDP
Step 1 of 1: Guanosine-3',5'-bis(diphosphate) 3'-pyrophosphohydrolase, gene spoT (VC_2710), UniProt Q9KNM2, EC 3.1.7.2
  guanosine 3',5'-bis(diphosphate) + H2O = GDP + diphosphate + H(+) [RHEA:14253]
  Cofactors: Mn(2+)

Sub-pathway: ppGpp from GTP
Step 2 of 2: Guanosine-5'-triphosphate,3'-diphosphate pyrophosphatase, gene gppA (VC_0304), UniProt Q9KV53, EC 3.6.1.40
  guanosine 3'-diphosphate 5'-triphosphate + H2O = guanosine 3',5'-bis(diphosphate) + phosphate + H(+) [RHEA:13073]
  Evidence for the pathway: by sequence model

Pathway: ppGpp biosynthesis (purine metabolism) in Vibrio cholerae serotype O1 (strain ATCC 39315 / El Tor Inaba N16961).
